Pathway figure: Simplified representation of the aflatoxin biosynthesis pathway and the defense response mechanism in groundnut or maize
Paper: Functional Biology and Molecular Mechanisms of Host-Pathogen Interactions for Aflatoxin Contamination in Groundnut (Arachis hypogaea L.) and Maize (Zea mays L.). Pooja Soni, et al. Front Microbiol. 2020;11:227. PMC7063101, F2
Text mining of the figure suggests these Homo sapiens genes: MAPK14, MAPK3, MAPK8, MAPK11, MAPK13, MAPK12, MAPK1, MAPK9, MAPK10

Caption: A simplified representation of the aflatoxin biosynthesis pathway and the defense response mechanism in groundnut or maize. (A) Aflatoxin biosynthesis in A. flavus; (B) the aflatoxin biosynthesis pathway involve multiple genes which co-express together for the formation of toxin secondary metabolites. In the susceptible genotype infection leads to the A. flavus seed colonization and production of aflatoxin which causes suppression of host defense mechanism results in ROS generation and DNA damage causing cell death (apoptosis). In contrast, in resistant genotypes infection causes induction of host defense mechanism that include MAPK pathway which induces WRKY TF expression which is a key regulator of pathogenesis and antioxidant related genes involved in the suppression of aflatoxin biosynthesis pathway or detoxification of toxin.
